Organism: Burkholderia mallei (strain NCTC 10229)

Member: D-alanine--D-alanine ligase, gene ddl (BMA10229_A1329), UniProt A2S5U3, EC 6.3.2.4
  2 D-alanine + ATP = D-alanyl-D-alanine + ADP + phosphate + H(+) [RHEA:11224]
  Cofactors: Mg(2+), Mn(2+)
  Location: Cytoplasm
  Function: Cell wall formation.
  Evidence for the pathway: by sequence model
Member: Phospho-N-acetylmuramoyl-pentapeptide-transferase, gene mraY (BMA10229_A1334), UniProt A2S5U8, EC 2.7.8.13
  UDP-N-acetyl-alpha-D-muramoyl-L-alanyl-gamma-D-glutamyl-meso-2,6-diaminopimeloyl-D-alanyl-D-alanine + di-trans,octa-cis-undecaprenyl phosphate = di-trans,octa-cis-undecaprenyl diphospho-N-acetyl-alpha-D-muramoyl-L-alanyl-D-glutamyl-meso-2,6-diaminopimeloyl-D-alanyl-D-alanine + UMP [RHEA:28386]
  Cofactors: Mg(2+)
  Location: Cell inner membrane; Multi-pass membrane protein
  Function: Catalyzes the initial step of the lipid cycle reactions in the biosynthesis of the cell wall peptidoglycan: transfers peptidoglycan precursor phospho-MurNAc-pentapeptide from UDP-MurNAc-pentapeptide onto the lipid carrier undecaprenyl phosphate, yielding undecaprenyl-pyrophosphoryl-MurNAc-pentapeptide, known as lipid I.
  Evidence for the pathway: by sequence model
Member: UDP-N-acetylenolpyruvoylglucosamine reductase, gene murB (BMA10229_A2509), UniProt A2S948, EC 1.3.1.98
  UDP-N-acetyl-alpha-D-muramate + NADP(+) = UDP-N-acetyl-3-O-(1-carboxyvinyl)-alpha-D-glucosamine + NADPH + H(+) [RHEA:12248]
  Cofactors: FAD
  Location: Cytoplasm
  Function: Cell wall formation.
  Evidence for the pathway: by sequence model
Member: UDP-N-acetylmuramate--L-alanine ligase, gene murC (BMA10229_A1330), UniProt A2S5U4, EC 6.3.2.8
  UDP-N-acetyl-alpha-D-muramate + L-alanine + ATP = UDP-N-acetyl-alpha-D-muramoyl-L-alanine + ADP + phosphate + H(+) [RHEA:23372]
  Location: Cytoplasm
  Evidence for the pathway: by sequence model
Member: UDP-N-acetylmuramoylalanine--D-glutamate ligase, gene murD (BMA10229_A1333), UniProt A2S5U7, EC 6.3.2.9
  UDP-N-acetyl-alpha-D-muramoyl-L-alanine + D-glutamate + ATP = UDP-N-acetyl-alpha-D-muramoyl-L-alanyl-D-glutamate + ADP + phosphate + H(+) [RHEA:16429]
  Location: Cytoplasm
  Evidence for the pathway: by sequence model
Member: UDP-N-acetylglucosamine--N-acetylmuramyl-(pentapeptide) pyrophosphoryl-undecaprenol N-acetylglucosamine transferase, gene murG (BMA10229_A1331), UniProt A2S5U5, EC 2.4.1.227
  di-trans,octa-cis-undecaprenyl diphospho-N-acetyl-alpha-D-muramoyl-L-alanyl-D-glutamyl-meso-2,6-diaminopimeloyl-D-alanyl-D-alanine + UDP-N-acetyl-alpha-D-glucosamine = di-trans,octa-cis-undecaprenyl diphospho-[N-acetyl-alpha-D-glucosaminyl-(1->4)]-N-acetyl-alpha-D-muramoyl-L-alanyl-D-glutamyl-meso-2,6-diaminopimeloyl-D-alanyl-D-alanine + UDP + H(+) [RHEA:31227]
  Location: Cell inner membrane; Peripheral membrane protein; Cytoplasmic side
  Evidence for the pathway: by sequence model

Pathway: peptidoglycan biosynthesis (cell wall biogenesis) in Burkholderia mallei (strain NCTC 10229).
